Aldehyde dehydrogenase family 1 member A3 (gene ALDH1A3, UniProt P47895, HMDBP00294, locus 15q26.3); also called Aldehyde dehydrogenase 6, RALDH-3, RalDH3, Retinaldehyde dehydrogenase 3

Organism: Homo sapiens
EC: 1.2.1.36
Location: Cytoplasm
General function: Involved in oxidoreductase activity
Specific function: Recognizes as substrates free retinal and cellular retinol-binding protein-bound retinal. Seems to be the key enzyme in the formation of an RA gradient along the dorso-ventral axis during the early eye development and also in the development of the olfactory system (By similarity).
Domains: Aldedh (PF00171)

Reactions:
An aldehyde + NAD(P)(+) + Water = a carboxylate + NAD(P)H (experimental data)
reaction R00711 (experimental data)
reaction R00904 (experimental data)
reaction R02536 (experimental data)
reaction R02537 (experimental data)
reaction R02695 (experimental data)
reaction R02697 (experimental data)
reaction R03300 (experimental data)
reaction R03302 (experimental data)
reaction R04882 (experimental data)
reaction R04883 (experimental data)
reaction R04888 (experimental data)
reaction R04889 (experimental data)
reaction R04891 (experimental data)
reaction R04892 (experimental data)
reaction R04996 (experimental data)
reaction R07104 (experimental data)
reaction R08282 (experimental data)
reaction R08283 (experimental data)
reaction R08307 (experimental data)

Associated metabolites:
NAD; p-Hydroxyphenylacetic acid; Acetic acid; beta-Alanine; gamma-Aminobutyric acid; Homovanillic acid; Glyceric acid; Indoleacetic acid; Methylmalonic acid; Phenylacetic acid; NADP; NADPH; Vanillylmandelic acid; 5-Hydroxyindoleacetic acid; Acetaldehyde; 4-Aminobutyraldehyde; 4-Trimethylammoniobutanoic acid; Indoleacetaldehyde; 3,4-Dihydroxybenzeneacetic acid; 4-Trimethylammoniobutanal; NADH; Imidazoleacetic acid; Water; (S)-Methylmalonic acid semialdehyde; Methylimidazoleacetic acid; Perillyl aldehyde; 4-Acetamidobutanoic acid; 3,4-Dihydroxyphenylacetaldehyde; Imidazole-4-acetaldehyde; 3-Methoxy-4-hydroxyphenylglycolaldehyde; 5-Hydroxyindoleacetaldehyde; Methylimidazole acetaldehyde; N4-Acetylaminobutanal; Perillic acid; Homovanillin; Phenylacetaldehyde; 3,4-Dihydroxymandelaldehyde; D-Glucurono-6,3-lactone; 2-Propyn-1-al; Propynoic acid; 3-Butyn-1-al; 3a,7a-Dihydroxy-5b-cholestan-26-al; Hydrogen Ion; 3-Aminopropionaldehyde; 4-Hydroxyphenylacetaldehyde; 3,4-Dihydroxymandelic acid; Chloral hydrate; Trichloroacetic acid; Aldophosphamide; Carboxyphosphamide; 3-Carbamoyl-2-phenylpropionaldehyde; 3-Carbamoyl-2-phenylpropionic acid

Pathways:
beta-Alanine metabolism (map00410); Chemical carcinogenesis - DNA adducts (map05204); Drug metabolism - cytochrome P450 (map00982); Glycolysis / Gluconeogenesis (map00010); Histidine metabolism (map00340); Metabolism of xenobiotics by cytochrome P450 (map00980); Phenylalanine metabolism (map00360); Retinol metabolism (map00830); Tyrosine metabolism (map00350)

Gene Ontology:
Biological process: nucleus accumbens development; positive regulation of apoptotic process; retinoic acid metabolic process; retinal metabolic process; face development; kidney development; pituitary gland development; embryonic eye morphogenesis; retinol metabolic process; olfactory pit development; optic cup morphogenesis involved in camera-type eye development; retinoic acid biosynthetic process; response to drug
Cellular component: cytoplasm
Function: oxidoreductase activity; catalytic activity
Molecular function: aldehyde dehydrogenase [NAD(P)+] activity; protein homodimerization activity; aldehyde dehydrogenase (NAD) activity; thyroid hormone binding; NAD+ binding
Process: oxidation reduction; metabolic process

References:
PMID 15489334, PMID 7698756